Regulon: DOT5 regulon
Organism: Saccharomyces cerevisiae S288c
Source: YEASTRACT+
Targets: 107 genes: 0 with DNA binding evidence, 107 with expression evidence, 0 with both
Sign: positive means that the factor raises the gene's expression
Systematic name: YIL010W
Product: thioredoxin peroxidase DOT5

Microarray analysis - WT vs TF Deletion (indirect evidence; Reimand 2010, PMID 20385592). Strain BY4741; S288C; R1158. Condition: Standard YPD conditions Dataset ewxtracted from The Longhorn Array Database (LAD). Transcription factor gene deletion. Genes negatively regulated (17):
PHO5, PHO89, PHM6, QCR7, SAK1, YGR164W, RPS27B, SPL2, FYV7, BOS1, NDL1, YLR302C, RCH1, YMR122C, COX7, IRC8, YFL013W-A

Microarray analysis - WT vs TF Deletion (indirect evidence; Reimand 2010, PMID 20385592). Strain BY4741; S288C; R1158. Condition: Standard YPD conditions Dataset ewxtracted from The Longhorn Array Database (LAD). Transcription factor gene deletion. Genes positively regulated (90):
PAU8, TPS1, TYR1, VAC17, APA1, RVS161, YCR013C, YCR018C-A, YCR050C, SOL2, GCS1, GGC1, PPH21, GET3, YDR034C-A, IPT1, BMH2, MRP1, RAD23, SMB1, MET6, YER138W-A, BMH1, YFR006W, HUR1,
ARI1, ARC1, YGR122C-A, YGR137W, RTS3, ZPR1, ARG4, CDC12, YHR145C, OYE2, YHR219W, UBP7, YIL060W, TIR3, DOT5, PAU1, BAT2, ADD66, AAT1, ADE16, ALT1, ICT1, YLR101C, REA1, YLR177W,
YLR217W, LCB5, MRPL4, ERO1, TUB3, YOX1, YMR027W, MOT3, PDS5, ERG8, DSK2, PRE5, YRF1-6, PDR17, APP1, YDJ1, COG5, SIS1, YNR065C, ARG8, MCH4, TOS7, WHI2, SNF2, GNT1,
PMT3, YRF1-7, MDL2, VIK1, HSP82, RKM1, TIM50, SWI1, RBG1, SHP1, PIN4, KAR2, YDR365W-B, YGR109W-A, YOR343W-B
